Complex: Voltage-gated potassium channel complex variant 2
Organism: Homo sapiens
Complex Portal accession: CPX-3073
Also called: hERG complex; Kv11.1 complex; Ether-a-go-go-related gene potassium channel 1 complex
Assembly: Heterooctomer

Mediates the repolarizing IKr current in the cardiac action potential, conducting potassium (K+) ions out of the muscle cells of the cardiac myocyte. This current is critical in correctly timing the return to the resting state (repolarization) of the cell membrane during the cardiac action potential. In the nervous system, the complex is mainly involved in regulating spike-frequency adaptation and controlling resting potential, and abnormal expression is associated with the onset of schizophrenia. The complex also participates in cell proliferation and differentiation, regulating apoptosis, and is involved in regulating the secretory activity of pancreatic beta cells and chromaffin cells, as well as in regulating the contractility of smooth-muscle cells in the portal vein, the jejunum, and the epididymal duct, possibly by regulating the excitability of these cells.

Gene Ontology: delayed rectifier potassium channel activity (GO:0005251); inward rectifier potassium channel activity (GO:0005242); voltage-gated potassium channel complex (GO:0008076); potassium ion binding (GO:0030955); cellular potassium ion homeostasis (GO:0030007); regulation of potassium ion transmembrane transport (GO:1901379); regulation of ventricular cardiac muscle cell membrane repolarization (GO:0060307); regulation of membrane repolarization during action potential (GO:0098903); cardiac muscle cell action potential involved in contraction (GO:0086002); regulation of heart rate by cardiac conduction (GO:0086091); regulation of cardiac muscle cell action potential (GO:0098901); regulation of neuronal action potential (GO:0098908)

Components:
KCNH2 (Voltage-gated inwardly rectifying potassium channel KCNH2, UniProt Q12809), 4 copies
KCNE2 (Potassium voltage-gated channel subfamily E member 2, UniProt Q9Y6J6), 4 copies

Ligands: potassium ion (K+) (CHEBI:29103 )
Disease: Familial long QT syndrome (LQTS) [MONDO:0019171]: a hereditary cardiac disease characterized by a prolongation of the QT interval at basal ECG and by a high risk of life-threatening arrhythmias. The two cardinal manifestations of LQTS are syncopal episodes, which may lead to cardiac arrest and sudden cardiac death, and electrocardiographic abnormalities, including prolongation of the QT interval and T wave abnormalities. All the LQTS genes identified so far encode cardiac ion channel subunits or proteins involved in modulating ionic currents. Mutations in these genes (KCNQ1, KCNH2, KCNE1, KCNE2, CACNA1c, CAV3, SCN5A, SCN4B) cause the disease by prolonging the duration of the action potential. The prognosis of the disease is usually good in patients that are correctly diagnosed and treated. However, there are a few severe exceptions for patients with LQTS variants.; Familiar short QT syndrome (SQTS) [MONDO:0000453]: a cardiologic entity that associates a short QT interval (QT and QTc 300 ms) on the surface electrocardiogram (ECG) with a high risk of syncope or sudden death due to malignant ventricular arrhythmia. This extremely rare syndrome affects mainly young adults or infants. The clinical spectrum is very wide ranging from asymptomatic carriers to syncope or sudden death. It is frequently associated with atrial fibrillation. Mutations in three different genes KCNQ1, KCNH2, and KCNJ2, all encoding cardiac ionic potassium channels have been identified in affected patients. Transmission is autosomal dominant. Expression studies have shown a gain of function and a shortening of the action potential duration, explaining the short QT interval.
Evidence: biological system reconstruction evidence based on inference from background scientific knowledge used in manual assertion (ECO:0005547)